Curated chemical-gene interactions, Comparative Toxicogenomics Database (part 1 of 2)
Organism: Homo sapiens

The compound results in decreased expression of mRNA:
- ADORA1, CYP2F1, DUSP9, GADD45G, GNB2, GUCY2D, IFI6, LEPR, MLH1, NFKB1, NPTX2, NRL, SFN, TNFRSF1B (PMID 16685379)
- MMP9, TNF, VEGFA (PMID 35317323)
- E2F1, TERT (PMID 17094457)
- FGFR3, MMP1 (PMID 38517198)
- SOCS2 (PMID 37948135)
- TYMS (PMID 18347146)

The compound results in increased expression of mRNA:
- CGRRF1, EPOR, EPS15, FGF6, GADD45A, GARS1, QSOX1, RPA1, SKI (PMID 16685379)
- BAX (PMID 26183715)
- CAV1 (PMID 19288272)
- CDKN2B (PMID 17513607)
- HTRA1 (PMID 36861143)
- KEAP1 (PMID 27639429)
- ULBP1 (PMID 21499124)

The compound results in increased expression of protein:
- ATG5, ATG7 (PMID 21655094)
- CDKN1A, CDKN2B (PMID 17513607)
- MICA, MICB (PMID 21951556)
- BAX (PMID 26183715)
- BIRC5 (PMID 17473213)
- CAV1 (PMID 19288272)
- CDH1 (PMID 38517198)
- CDKN1B (PMID 16740687)
- ESR2 (PMID 20005069)
- ULBP1 (PMID 21499124)

The compound results in decreased expression of protein:
- MMP9, PECAM1, VEGFA (PMID 35317323)
- BIRC5, CDKN1A (PMID 28942004)
- CCND1, CCND3 (PMID 16740687)
- CDK6 (PMID 30136359)
- E2F1 (PMID 17094457)
- MYC (PMID 17513607)
- SQSTM1 (PMID 25979647)
- TYMS (PMID 18347146)
- VIM (PMID 38517198)

The compound results in decreased phosphorylation of protein:
- MAPK1, MAPK3 (PMID 17145836)
- MTOR, RPS6KB1 (PMID 21655094)
- AKT1 (PMID 36807944)
- EGFR (PMID 13680161)
- ERBB2 (PMID 16243822)
- ESR1 (PMID 16261397)
- MAPK8 (PMID 35317323)

The compound results in increased phosphorylation of protein:
- MAPK1, MAPK3 (PMID 19380191)
- AKT1 (PMID 38521369)
- IGF1R (PMID 17473213)
- MAPK8 (PMID 20846305)

The compound results in decreased expression of protein modified form:
- EGFR, MAPK1, MAPK3 (PMID 19288272)
- GSK3B, RB1 (PMID 30136359)

The compound results in decreased activity of protein:
- CYP1A1, CYP1B1 (PMID 33814510)
- ABCB11 (PMID 20829430)
- EGFR (PMID 17938326)

The compound metabolite results in increased secretion of protein:
- DNAJB1, HMGB1, HSP90AA1, HSPA1A (PMID 33132241)

The compound affects the expression of mRNA:
- HLA-DOA, HLA-DRB1, HLA-F, MR1 (PMID 25811541)

The compound results in increased cleavage of protein:
- CASP3 (PMID 26183715)
- CASP8 (PMID 31168030)
- PARP1 (PMID 23523951)

The compound results in increased secretion of protein:
- CCL2 (PMID 33248157)
- GPT (PMID 29655783)

The compound results in decreased secretion of protein:
- IGF1, VEGFA (PMID 38517198)

The compound metabolite results in increased activity of protein:
- CASP1 (PMID 33132241)

The compound results in decreased expression of:
- CDKN1B (PMID 14679152)

The compound affects the localization of protein:
- CYCS (PMID 23523951)

The compound results in increased susceptibility to protein:
- FASLG (PMID 31168030)

The compound metabolite results in increased expression of protein:
- IL1B (PMID 33132241)

The compound results in decreased localization of protein:
- SOX17 (PMID 24154490)

Interactions in context:
- the compound inhibits the reaction [ABCG2 protein results in decreased susceptibility to Doxorubicin] (PMID 17938326)
- [the compound results in decreased activity of EGFR protein] which affects the localization of ABCG2 protein (PMID 17938326)
- [[the compound results in decreased activity of EGFR protein] which affects the localization of ABCG2 protein] which results in decreased export of Doxorubicin (PMID 17938326)
- the compound affects the reaction [ON123300 results in decreased phosphorylation of AKT1 protein] (PMID 24568969)
- the compound inhibits the reaction [Dinoprostone results in increased phosphorylation of AKT1 protein] (PMID 17805209)
- the compound inhibits the reaction [EGF protein results in increased phosphorylation of AKT1 protein] (PMID 19233551, 27087131)
- the compound results in decreased expression of and results in decreased phosphorylation of AKT1 protein (PMID 28942004, 30993382)
- leptomycin B inhibits the reaction [the compound results in decreased phosphorylation of AKT1 protein] (PMID 28942004)
- Methionine inhibits the reaction [the compound results in increased phosphorylation of AKT1 protein] (PMID 38521369)
- the compound inhibits the reaction [bisphenol A promotes the reaction [EGFR protein binds to AR protein]] (PMID 29383186)
- AREG protein affects the susceptibility to the compound (PMID 18980991)
- AREG protein results in decreased susceptibility to the compound (PMID 15496427, 16230376)
- the compound inhibits the reaction [Irinotecan metabolite results in increased expression of AREG mRNA] (PMID 15723263)
- the compound inhibits the reaction [Irinotecan results in increased expression of AREG mRNA] (PMID 15723263)
- the compound inhibits the reaction [[Promegestone co-treated with AREG protein] results in increased phosphorylation of MAPK1 protein] (PMID 21258428)
- the compound inhibits the reaction [[Promegestone co-treated with AREG protein] results in increased phosphorylation of MAPK3 protein] (PMID 21258428)
- AURKA results in decreased susceptibility to the compound (PMID 21216229)
- [AURKA results in increased degradation of NFKBIA protein] which results in decreased susceptibility to the compound (PMID 21216229)
- [TP53 protein results in decreased expression of AURKA protein] which results in increased susceptibility to the compound (PMID 21216229)
- AVEN protein affects the susceptibility to the compound (PMID 15496427)
- [cucurbitacin B co-treated with the compound] results in increased expression of BAD mRNA (PMID 26183715)
- [cucurbitacin B co-treated with the compound] results in increased expression of BAK1 mRNA (PMID 26183715)
- [cucurbitacin B co-treated with the compound] results in increased expression of BAK1 protein (PMID 26183715)
- [cucurbitacin B co-treated with the compound] results in increased expression of BAX mRNA (PMID 26183715)
- [cucurbitacin B co-treated with the compound] results in increased expression of BAX protein (PMID 26183715)
- [cucurbitacin B co-treated with the compound] results in decreased expression of BCL2 mRNA (PMID 26183715)
- [cucurbitacin B co-treated with the compound] results in decreased expression of BCL2 protein (PMID 26183715)
- [cucurbitacin B co-treated with the compound] results in decreased expression of BCL2L1 mRNA (PMID 26183715)
- BCL2L11 protein results in increased susceptibility to the compound (PMID 20237869)
- [cucurbitacin B co-treated with the compound] results in increased expression of BCL2L11 mRNA (PMID 26183715)
- [MIR578 affects the susceptibility to the compound] which affects the expression of BECN1 protein (PMID 37948135)
- SOCS2 protein affects the reaction [[MIR578 affects the susceptibility to the compound] which affects the expression of BECN1 protein] (PMID 37948135)
- leptomycin B promotes the reaction [the compound results in decreased expression of BIRC5 protein] (PMID 28942004)
- tyrphostin AG 1024 inhibits the reaction [the compound results in increased expression of BIRC5 protein] (PMID 17473213)
- the compound inhibits the reaction [bafilomycin A1 results in increased expression of BNIP3 protein] (PMID 25981168)
- N-acetyl-tyrosyl-valyl-alanyl-aspartyl chloromethyl ketone inhibits the reaction [the compound metabolite results in increased activity of CASP1 protein] (PMID 33132241)
- [cucurbitacin B co-treated with the compound] results in increased cleavage of CASP3 protein (PMID 26183715)
- EGFR gene mutant form promotes the reaction [the compound results in increased cleavage of and results in increased activity of CASP3 protein] (PMID 27639429)
- the compound results in increased cleavage of and results in increased activity of CASP3 protein (PMID 23523951, 27639429)
- [cucurbitacin B co-treated with the compound] results in decreased expression of CCND1 mRNA (PMID 26183715)
- [cucurbitacin B co-treated with the compound] results in decreased expression of CCND1 protein (PMID 26183715)
- 2-(2-amino-3-methoxyphenyl)-4H-1-benzopyran-4-one inhibits the reaction [the compound promotes the reaction [Arsenic Trioxide results in increased expression of CD14 protein]] (PMID 20226526)
- the compound promotes the reaction [Arsenic Trioxide results in increased expression of CD14 protein] (PMID 20226526)
- [the compound promotes the reaction Arsenic Trioxide] which results in increased expression of CD14 mRNA (PMID 20226526)
- SB 203580 inhibits the reaction [the compound promotes the reaction [Arsenic Trioxide results in increased expression of CD14 protein]] (PMID 20226526)
- Betulinic Acid promotes the reaction [the compound results in decreased expression of CDK6 protein] (PMID 30136359)
- leptomycin B inhibits the reaction [the compound results in decreased expression of CDKN1A protein] (PMID 28942004)
- [cucurbitacin B co-treated with the compound] results in increased expression of CDKN1B protein (PMID 26183715)
- the compound promotes the reaction [[Zoledronic Acid co-treated with 4-(5-(4-chlorophenyl)-3-(trifluoromethyl)-1H-pyrazol-1-yl)benzenesulfonamide] results in decreased expression of CDKN1B protein] (PMID 16322342)
- CERT1 protein affects the susceptibility to the compound (PMID 15496427)
- CORO1C protein affects the susceptibility to the compound (PMID 15496427)
- the compound inhibits the reaction [Irinotecan metabolite results in increased expression of CXCL8 mRNA] (PMID 15723263)
- the compound inhibits the reaction [Irinotecan results in increased expression of CXCL8 mRNA] (PMID 15723263)
- CYP1A1 protein results in increased susceptibility to the compound (PMID 28652202)
- CYP2D6 protein affects the metabolism of the compound (PMID 15788367)
- CYP2D6 protein polymorphism affects the metabolism of the compound (PMID 34936353)
- CYP3A4 protein affects the metabolism of the compound (PMID 15788367)
- CYP3A5 protein affects the metabolism of the compound (PMID 15788367)
- DUSP3 protein affects the susceptibility to the compound (PMID 15496427)
- the compound inhibits the reaction [EGF affects the localization of MAPK1] (PMID 20088784)
- the compound inhibits the reaction [EGF affects the localization of MAPK3] (PMID 20088784)
- the compound inhibits the reaction [EGF protein results in increased expression of MMP9 protein] (PMID 27087131)
- the compound inhibits the reaction [EGF protein results in increased phosphorylation of and results in increased activity of EGFR protein] (PMID 17898861)
- the compound inhibits the reaction [EGF protein results in increased phosphorylation of and results in increased activity of ERBB2 protein] (PMID 17898861)
- the compound inhibits the reaction [EGF protein results in increased phosphorylation of and results in increased activity of MAPK1 protein] (PMID 17898861)
- the compound inhibits the reaction [EGF protein results in increased phosphorylation of and results in increased activity of MAPK3 protein] (PMID 17898861)
- the compound inhibits the reaction [EGF protein results in increased phosphorylation of EGFR protein] (PMID 16243822, 18927496, 19318490)
- the compound inhibits the reaction [EGF protein results in increased phosphorylation of MAPK1 protein] (PMID 18927496, 19233551, 19318490)
- the compound inhibits the reaction [EGF protein results in increased phosphorylation of MAPK3 protein] (PMID 18927496, 19233551, 19318490)
- the compound inhibits the reaction [EGF protein results in increased phosphorylation of RELA protein] (PMID 19318490)
- the compound inhibits the reaction [EGF protein results in increased phosphorylation of STAT3 protein] (PMID 19318490)
- the compound inhibits the reaction [EGF results in increased activity of MAPK1 protein] (PMID 21787763)
- the compound inhibits the reaction [EGF results in increased activity of MAPK3 protein] (PMID 21787763)
- the compound inhibits the reaction [EGF results in increased phosphorylation of and results in increased activity of EGFR protein] (PMID 21787763)
- the compound inhibits the reaction [EGF results in increased phosphorylation of EGFR protein] (PMID 21787763)
- the compound inhibits the reaction [EGF results in increased phosphorylation of STAT3 protein] (PMID 21787763)
- the compound promotes the reaction [EGF protein binds to EGFR protein] (PMID 21787763)
- the compound promotes the reaction [Hydrocortisone inhibits the reaction [EGF protein results in increased abundance of Dinoprostone]] (PMID 17805209)
- the compound promotes the reaction [Resveratrol inhibits the reaction [EGF protein results in increased expression of MMP9 mRNA]] (PMID 23127547)
- the compound promotes the reaction [Resveratrol inhibits the reaction [EGF protein results in increased expression of PLAU mRNA]] (PMID 23127547)
- Resveratrol promotes the reaction [the compound inhibits the reaction [EGF protein results in increased expression of MMP9 mRNA]] (PMID 23127547)
- Resveratrol promotes the reaction [the compound inhibits the reaction [EGF protein results in increased expression of PLAU mRNA]] (PMID 23127547)
- Betulinic Acid promotes the reaction [the compound results in decreased expression of EGFR protein modified form] (PMID 30136359)
- [cucurbitacin B co-treated with the compound] results in decreased phosphorylation of EGFR protein (PMID 26183715)
- EGFR gene mutant form affects the susceptibility to the compound (PMID 18271929)
- EGFR gene mutant form promotes the reaction [the compound results in decreased expression of SQSTM1 protein] (PMID 27639429)
- EGFR gene mutant form results in decreased susceptibility to the compound (PMID 16740687)
- EGFR gene mutant form results in increased susceptibility to the compound (PMID 16115929, 27639429)
- EGFR gene polymorphism results in increased susceptibility to the compound (PMID 18625569)
- EGFR protein affects the susceptibility to the compound (PMID 15976335, 16243822, 18771084)
- EGFR protein mutant form affects the susceptibility to the compound (PMID 30237564)
- EGFR protein mutant form results in decreased susceptibility to the compound (PMID 17290066, 30993382)
- EGFR protein mutant form results in increased susceptibility to the compound (PMID 16824645, 17270025)
- [the compound co-treated with betulin] results in decreased expression of and results in decreased phosphorylation of EGFR protein (PMID 27447558)
- [the compound co-treated with Oxaliplatin] results in decreased phosphorylation of EGFR protein (PMID 13680161)
- the compound inhibits the reaction [bisphenol A promotes the reaction [EGFR protein binds to ESR2 protein]] (PMID 29383186)
- the compound inhibits the reaction [bisphenol A results in increased phosphorylation of EGFR protein] (PMID 29383186)
- the compound inhibits the reaction [EGFR protein results in decreased susceptibility to Docetaxel] (PMID 24888374)
- the compound inhibits the reaction [Gemcitabine results in increased phosphorylation of and results in increased degradation of EGFR protein] (PMID 17146438)
- the compound inhibits the reaction [Irinotecan metabolite results in increased phosphorylation of and results in increased activity of EGFR protein] (PMID 15723263)
- the compound inhibits the reaction [Irinotecan results in increased phosphorylation of and results in increased activity of EGFR protein] (PMID 15723263)
- the compound inhibits the reaction [tetrachlorodian results in increased expression of EGFR mRNA] (PMID 36190352)
- the compound inhibits the reaction [Tobacco Smoke Pollution results in increased phosphorylation of EGFR protein] (PMID 21544845)
- the compound promotes the reaction [EGFR protein binds to EGFR protein] (PMID 21787763)
- [the compound promotes the reaction [EGFR protein binds to EGFR protein]] which results in decreased activity of EGFR protein (PMID 21787763)
- the compound promotes the reaction [IGF1R protein binds to EGFR protein] (PMID 17473213)
- the compound results in decreased activity of [EGFR protein binds to EGFR protein] (PMID 17898861)
- the compound results in decreased activity of [EGFR protein binds to ERBB2 protein] (PMID 17898861)
- the compound results in decreased expression of and results in decreased phosphorylation of EGFR protein (PMID 27447558, 30237564, 30993382)
- [ITGB1 protein results in increased activity of EGFR protein] which results in decreased susceptibility to the compound (PMID 21478906)
- KRAS protein affects the reaction [EGFR protein affects the susceptibility to the compound] (PMID 28739874)
- [Methionine co-treated with the compound] results in decreased phosphorylation of EGFR protein (PMID 38521369)
- osimertinib inhibits the reaction [EGFR protein mutant form results in decreased susceptibility to the compound] (PMID 30993382)
- ERCC1 gene polymorphism affects the susceptibility to the compound (PMID 21264830)
- ERCC1 gene polymorphism affects the susceptibility to [the compound co-treated with Cisplatin] (PMID 21264830)
- benzyloxycarbonyl-valyl-alanyl-aspartyl-fluoromethane inhibits the reaction [the compound results in increased susceptibility to FASLG protein] (PMID 31168030)
- the compound inhibits the reaction [tetrachlorodian results in increased expression of FOS mRNA] (PMID 36190352)
- FOXO3 protein results in increased susceptibility to the compound (PMID 18089711)
- the compound results in decreased phosphorylation of and affects the localization of FOXO3 protein (PMID 18089711)
- GCLC protein affects the susceptibility to the compound (PMID 15496427)
- the compound inhibits the reaction [tetrachlorodian results in increased expression of GPER1 mRNA] (PMID 36190352)
- the compound inhibits the reaction [Irinotecan metabolite results in increased expression of HBEGF mRNA] (PMID 15723263)
- the compound inhibits the reaction [Irinotecan results in increased expression of HBEGF mRNA] (PMID 15723263)
- the compound inhibits the reaction [Tobacco Smoke Pollution results in increased expression of HIF1A protein] (PMID 21544845)
- Arsenic inhibits the reaction [the compound results in increased expression of HTRA1 mRNA] (PMID 36861143)
- tyrphostin AG 1024 inhibits the reaction [the compound results in increased phosphorylation of IGF1R protein] (PMID 17473213)
- 2-(2-amino-3-methoxyphenyl)-4H-1-benzopyran-4-one inhibits the reaction [the compound promotes the reaction [Arsenic Trioxide results in increased expression of ITGAM protein]] (PMID 20226526)
- the compound promotes the reaction [Arsenic Trioxide results in increased expression of ITGAM mRNA] (PMID 20226526)
- the compound promotes the reaction [Arsenic Trioxide results in increased expression of ITGAM protein] (PMID 20226526)
- KRAS protein mutant form affects the susceptibility to the compound (PMID 17270025)
- KRAS protein results in decreased susceptibility to the compound (PMID 28739874)
- [MIR578 affects the susceptibility to the compound] which affects the lipidation of MAP1LC3B protein (PMID 37948135)
- SOCS2 protein affects the reaction [[MIR578 affects the susceptibility to the compound] which affects the lipidation of MAP1LC3B protein] (PMID 37948135)
- the compound affects the reaction [ON123300 results in decreased phosphorylation of MAPK1 protein] (PMID 24568969)
- the compound inhibits the reaction [bisphenol A results in increased phosphorylation of MAPK1 protein] (PMID 29383186)
- the compound inhibits the reaction [Dinoprostone results in increased phosphorylation of MAPK1 protein] (PMID 17805209)
- the compound inhibits the reaction [Promegestone results in increased phosphorylation of MAPK1 protein] (PMID 21258428)
- the compound inhibits the reaction [tetrachlorodian results in increased expression of MAPK1 mRNA] (PMID 36190352)
- the compound inhibits the reaction [Tobacco Smoke Pollution results in increased phosphorylation of MAPK1 protein] (PMID 21544845)
- the compound promotes the reaction [[Zoledronic Acid co-treated with 4-(5-(4-chlorophenyl)-3-(trifluoromethyl)-1H-pyrazol-1-yl)benzenesulfonamide] results in decreased phosphorylation of MAPK1 protein] (PMID 16322342)
- the compound results in decreased expression of and affects the phosphorylation of MAPK1 protein (PMID 30993382)
- leptomycin B inhibits the reaction [the compound results in decreased phosphorylation of MAPK1 protein] (PMID 28942004)
- Methionine promotes the reaction [the compound results in decreased phosphorylation of MAPK1 protein] (PMID 38521369)
- the compound affects the reaction [ON123300 results in decreased phosphorylation of MAPK3 protein] (PMID 24568969)
- the compound inhibits the reaction [bisphenol A results in increased phosphorylation of MAPK3 protein] (PMID 29383186)
- the compound inhibits the reaction [Dinoprostone results in increased phosphorylation of MAPK3 protein] (PMID 17805209)
- the compound inhibits the reaction [Promegestone results in increased phosphorylation of MAPK3 protein] (PMID 21258428)
- the compound inhibits the reaction [tetrachlorodian results in increased expression of MAPK3 mRNA] (PMID 36190352)
- the compound inhibits the reaction [Tobacco Smoke Pollution results in increased phosphorylation of MAPK3 protein] (PMID 21544845)
- the compound promotes the reaction [[Zoledronic Acid co-treated with 4-(5-(4-chlorophenyl)-3-(trifluoromethyl)-1H-pyrazol-1-yl)benzenesulfonamide] results in decreased phosphorylation of MAPK3 protein] (PMID 16322342)
- the compound results in decreased expression of and affects the phosphorylation of MAPK3 protein (PMID 30993382)
- leptomycin B inhibits the reaction [the compound results in decreased phosphorylation of MAPK3 protein] (PMID 28942004)
- Methionine promotes the reaction [the compound results in decreased phosphorylation of MAPK3 protein] (PMID 38521369)
- the compound inhibits the reaction [tetrachlorodian results in increased expression of MAPK6 mRNA] (PMID 36190352)
- the compound inhibits the reaction [tetrachlorodian results in increased expression of MAPK8 mRNA] (PMID 36190352)
- MARVELD1 protein results in decreased susceptibility to the compound (PMID 27447558)
- MIR578 affects the susceptibility to the compound (PMID 37948135)
- [MIR578 affects the susceptibility to the compound] which affects the expression of SQSTM1 protein (PMID 37948135)
- SOCS2 protein affects the reaction [MIR578 affects the susceptibility to the compound] (PMID 37948135)
- SOCS2 protein affects the reaction [[MIR578 affects the susceptibility to the compound] which affects the expression of SQSTM1 protein] (PMID 37948135)
- [the compound co-treated with betulin] results in decreased expression of MKI67 protein (PMID 27447558)
- the compound inhibits the reaction [lysophosphatidic acid results in increased expression of MMP9 mRNA] (PMID 23127547)
- the compound promotes the reaction [Resveratrol inhibits the reaction [lysophosphatidic acid results in increased expression of MMP9 mRNA]] (PMID 23127547)
- Resveratrol promotes the reaction [the compound inhibits the reaction [lysophosphatidic acid results in increased expression of MMP9 mRNA]] (PMID 23127547)
- the compound inhibits the reaction [Tobacco Smoke Pollution results in increased expression of MUC5AC mRNA] (PMID 21544845)
- the compound inhibits the reaction [Tobacco Smoke Pollution results in increased expression of MUC5AC protein] (PMID 21544845)
- OSMR protein affects the susceptibility to the compound (PMID 15496427)
- Betulinic Acid promotes the reaction [the compound results in increased cleavage of PARP1 protein] (PMID 30136359)
- the compound affects the reaction [Oxaliplatin results in increased cleavage of PARP1 protein] (PMID 16243822)
- PCNT protein results in decreased susceptibility to the compound (PMID 26298006)
- the compound inhibits the reaction [tetrachlorodian results in increased expression of PDZK1 mRNA] (PMID 36190352)
- PGRMC1 protein results in decreased susceptibility to the compound (PMID 26298006)
- PHLDA2 protein affects the susceptibility to the compound (PMID 15496427)
- the compound inhibits the reaction [lysophosphatidic acid results in increased expression of PLAU mRNA] (PMID 23127547)
- the compound promotes the reaction [Resveratrol inhibits the reaction [lysophosphatidic acid results in increased expression of PLAU mRNA]] (PMID 23127547)
- Resveratrol promotes the reaction [the compound inhibits the reaction [lysophosphatidic acid results in increased expression of PLAU mRNA]] (PMID 23127547)
- PLBD1 protein affects the susceptibility to the compound (PMID 15496427)
- the compound promotes the reaction [[Zoledronic Acid co-treated with 4-(5-(4-chlorophenyl)-3-(trifluoromethyl)-1H-pyrazol-1-yl)benzenesulfonamide] results in decreased expression of PTGS2 protein] (PMID 16322342)
- the compound results in decreased stability of and results in decreased expression of PTTG1 protein (PMID 23523951)
- PTTG1 protein results in decreased susceptibility to the compound (PMID 23523951)
- RAD51 protein affects the susceptibility to the compound (PMID 34998818)
- Betulinic Acid promotes the reaction [the compound results in decreased expression of RB1 protein modified form] (PMID 30136359)
- the compound promotes the reaction [Betulinic Acid results in decreased expression of RB1 protein modified form] (PMID 30136359)
- RBM7 protein affects the susceptibility to the compound (PMID 15496427)
- RELA protein results in decreased susceptibility to the compound (PMID 21216229)
- RRM1 gene polymorphism affects the susceptibility to the compound (PMID 21264830)
- SNAI2 protein affects the susceptibility to the compound (PMID 21037017)
- [the compound co-treated with Cisplatin] results in decreased expression of SQSTM1 protein (PMID 25979647)
- [the compound co-treated with betulin] results in decreased expression of SREBF1 protein (PMID 27447558)
- the compound inhibits the reaction [tetrachlorodian results in increased expression of SRF mRNA] (PMID 36190352)
- [cucurbitacin B co-treated with the compound] results in decreased phosphorylation of STAT3 protein (PMID 26183715)
- the compound inhibits the reaction [TFAP2A protein binds to ULBP1 promoter] (PMID 21499124, 21951556)
- Tetradecanoylphorbol Acetate inhibits the reaction [the compound inhibits the reaction [TFAP2A protein binds to ULBP1 promoter]] (PMID 21499124, 21951556)
- 5-((2,6-dichlorobenzyl)sulfonyl)-3-((3,5-dimethyl-4-((2-(pyrrolidin-1-ylmethyl)pyrrolidin-1-yl)carbonyl)-1H-pyrrol-2-yl)methylene)-1,3-dihydro-2H-indol-2-one promotes the reaction [the compound inhibits the reaction [TGFA protein results in increased susceptibility to 5-((2,6-dichlorobenzyl)sulfonyl)-3-((3,5-dimethyl-4-((2-(pyrrolidin-1-ylmethyl)pyrrolidin-1-yl)carbonyl)-1H-pyrrol-2-yl)methylene)-1,3-dihydro-2H-indol-2-one]] (PMID 21266357)
- the compound inhibits the reaction [Irinotecan metabolite results in increased secretion of TGFA protein] (PMID 15723263)
- the compound inhibits the reaction [Irinotecan results in increased secretion of TGFA protein] (PMID 15723263)
- the compound inhibits the reaction [TGFA protein results in increased susceptibility to 5-((2,6-dichlorobenzyl)sulfonyl)-3-((3,5-dimethyl-4-((2-(pyrrolidin-1-ylmethyl)pyrrolidin-1-yl)carbonyl)-1H-pyrrol-2-yl)methylene)-1,3-dihydro-2H-indol-2-one] (PMID 21266357)
- TGFA protein results in decreased susceptibility to the compound (PMID 16230376)
- the compound results in decreased expression of and results in decreased secretion of TNF protein (PMID 35317323)
- the compound inhibits the reaction [bisphenol A results in increased phosphorylation of TP53 protein] (PMID 29383186)
- TP53 protein affects the susceptibility to the compound (PMID 21216229)
- TWIST1 protein affects the susceptibility to the compound (PMID 30993382)
- Betulinic Acid promotes the reaction [the compound results in decreased expression of TYMS protein] (PMID 30136359)
- the compound promotes the reaction [Betulinic Acid results in decreased expression of TYMS protein] (PMID 30136359)
- TYMS protein affects the susceptibility to [the compound co-treated with S 1 (combination)] (PMID 18347146)
- Tetradecanoylphorbol Acetate inhibits the reaction [the compound results in increased expression of ULBP1 mRNA] (PMID 21499124, 21951556)
- XRCC1 protein polymorphism affects the susceptibility to the compound (PMID 21264830)

Effects on cell and tissue processes:
- the compound results in increased activation of cysteine-type endopeptidase activity involved in apoptotic process, in Hepatocytes, Cells, Cultured (PMID 29655783)
- the compound inhibits the reaction [Tobacco Smoke Pollution results in increased activation of protein kinase B activity], in Bronchi, Epithelial Cells, Cell Line (PMID 21544845)
- the compound results in decreased activation of protein kinase B activity, in Lung, Cell Line, Tumor (PMID 30136359)
- [PCNT protein results in increased activation of protein kinase B activity] which results in decreased susceptibility to the compound, in Lung, Epithelial Cells, Cell Line, Tumor (PMID 26298006)
- [PGRMC1 protein results in increased activation of protein kinase B activity] which results in decreased susceptibility to the compound, in Lung, Epithelial Cells, Cell Line, Tumor (PMID 26298006)
- Chloroquine promotes the reaction [[the compound co-treated with Cisplatin] results in increased apoptotic process], in Lung, Cell Line, Tumor (PMID 25979647)

Compound: Gefitinib (MeSH D000077156)
